Curated chemical-gene interactions, Comparative Toxicogenomics Database
Organism: Homo sapiens

Interactions in context:
- the compound inhibits the reaction [biphosphinic palladacycle complex results in increased activity of CASP3 protein] (PMID 19026616)
- the compound inhibits the reaction [biphosphinic palladacycle complex results in increased activity of CASP6 protein] (PMID 19026616)

Compound: N-(3-propylcarbamoyloxirane-2-carbonyl)-isoleucyl-proline (MeSH C068250)
